Organism: Homo sapiens

Complexes listed under this subunit:
- [this subunit], NALCN [PDB; PDB:6xiw, PDB:7cm3]

Subunit: NALF1